sec63 (ZFIN:ZDB-GENE-040718-328)
Organism: Danio rerio
Type: Gene Ontology causal activity model

Annotated activities:
- sec63 acts causally upstream of or within liver development [mutant phenotype: PMID 23668934]
- sec63 acts causally upstream of or within myelination [mutant phenotype: PMID 22864019]
- sec63 acts causally upstream of or within endoplasmic reticulum unfolded protein response [mutant phenotype: PMID 22864019]